Complex: LIG3-LIG4-PARP1-PARP3(long)-XRCC5-XRCC6 complex
Species: Homo sapiens
Database: CORUM
Description: Both PARP3 isoforms are in complex with components of the DNA damage repair machinery.
Functions: nucleus; double-strand break repair via nonhomologous end joining; regulation of DNA-templated transcription; DNA damage response; regulation of gene expression
Cell line: HeLa cells; COS-7 cells, transiently expressing FLAG-hPARP-3(long)
Purification: anti tag coimmunoprecipitation; pull down
Reference: PMID 16924674

Subunits (7):
- LIG3 (DNA ligase 3): DNA ligase 3
- PARP3 (poly(ADP-ribose) polymerase family member 3): Protein mono-ADP-ribosyltransferase PARP3
- XRCC5 (X-ray repair cross complementing 5): X-ray repair cross-complementing protein 5
- PRKDC (protein kinase, DNA-activated, catalytic subunit): DNA-dependent protein kinase catalytic subunit
- PARP1 (poly(ADP-ribose) polymerase 1): Poly [ADP-ribose] polymerase 1
- LIG4 (DNA ligase 4): DNA ligase 4
- XRCC6 (X-ray repair cross complementing 6): X-ray repair cross-complementing protein 6
